Reaction: hexadecanoate + depalmitoyl-aculeacin A = aculeacin A + H2O
Mass and charge balanced.
Compounds:
- hexadecanoate (MNXM108; chebi:7896), C16H31O2, charge -1, SMILES CCCCCCCCCCCCCCCC(=O)[O-]
- depalmitoyl-aculeacin A (MNXM1132328; metacycM:CPD-23314), C35H53N8O16, charge 1, SMILES C[C@@H](O)[C@@H]1NC(=O)[C@@H]([NH3+])C[C@@H](O)[C@@H](O)NC(=O)[C@@H]2[C@@H](O)[C@@H](C)CN2C(=O)[C@H]([C@H](O)CC(N)=O)NC(=O)[C@H]([C@H](O)[C@@H](O)C2=CC=C(O)C=C2)NC(=O)[C@@H]2C[C@@H](O)CN2C1=O
- aculeacin A (MNXM729795; chebi:2450), C51H82N8O17, charge 0, SMILES CCCCCCCCCCCCCCCC(=O)N[C@H]1C[C@@H](O)[C@@H](O)NC(=O)[C@@H]2[C@@H](O)[C@@H](C)CN2C(=O)[C@H]([C@H](O)CC(N)=O)NC(=O)[C@H]([C@H](O)[C@@H](O)C2=CC=C(O)C=C2)NC(=O)[C@@H]2C[C@@H](O)CN2C(=O)[C@H]([C@@H](C)O)NC1=O
- H2O (WATER; mnx:WATER), H2O, charge 0, SMILES [H]O[H]

The same reaction in each source database:
- MetaCyc: aculeacin A + H2O => depalmitoyl-aculeacin A + palmitate

Names: aculeacin-A deacylase
EC numbers: 3.5.1.70 (aculeacin-A deacylase)
Source identifiers: MetaCyc 3.5.1.70-RXN
MetaNetX MNXR115548
